Organism: Helicobacter pylori (strain J99 / ATCC 700824) (Campylobacter pylori J99)

Sub-pathway: 5-phospho-alpha-D-ribose 1-diphosphate from D-ribose 5-phosphate (route I)
Step 1 of 1: Ribose-phosphate pyrophosphokinase, gene prs (jhp_0679), UniProt Q9ZLA1, EC 2.7.6.1
  D-ribose 5-phosphate + ATP = 5-phospho-alpha-D-ribose 1-diphosphate + AMP + H(+) [RHEA:15609]
  Cofactors: Mg(2+)
  Location: Cytoplasm
  Function: Involved in the biosynthesis of the central metabolite phospho-alpha-D-ribosyl-1-pyrophosphate (PRPP) via the transfer of pyrophosphoryl group from ATP to 1-hydroxyl of ribose-5-phosphate (Rib-5-P).
  Evidence for the pathway: by sequence model

Pathway: 5-phospho-alpha-D-ribose 1-diphosphate biosynthesis (metabolic intermediate biosynthesis) in Helicobacter pylori (strain J99 / ATCC 700824) (Campylobacter pylori J99).
